Diverse Roles of TgMIC1/4/6 in the Toxoplasma Infection
Diverse Roles of TgMIC1/4/6 in the Toxoplasma Infection. Jinjin Zhu, et al. Front Microbiol. 2021;12:666506. PMC8247436, F2

Ca2+-dependent secretory regulation pathway of TgMIC1/4/6. Most of Ca2+ in T. gondii are stored in the ER and produce a series of signaling cascades after stimulation. PIP2 generates IP3 and DAG through PLC, or NAD+ generates cADP-ribose through ADP ribosyl cyclase, and releases Ca2+ into the cytoplasm by the action of the Ca2+ channel on the ER membrane, which further converts DAG into phosphatidic acid (PA), and also activates CDPK1 to stimulate MICs secretion. Independently, activation of cGMP can activate PKG, which is also important for controlling MICs secretion. Other studies in the malaria parasite indicate that cGMP and PKG also indirectly control the synthesis of PIP2. On the other hand, SERCA pumps Ca2+ back into the lumen of the ER to restore the level of Ca2+ in the ER and cytoplasm.
